Nrip1 (MGI:MGI:1315213)
GO-CAM causal activity model. Organism: Mus musculus.

Annotated activities:
- Nrip1 acts causally upstream of or within negative regulation of transcription by RNA polymerase II [PMID 9774688]
- Nrip1 acts causally upstream of or within regulation of transcription by RNA polymerase II [PMID 19796622]
- Nrip1 has protein binding; input Nr2c1 [PMID 9774688]
- Nrip1 has protein binding; input Tbl1x [PMID 14980219]
- Nrip1 has transcription corepressor activity [PMID 9774688]
Other statements:
- Nrip1 (located in nuclear speck) [PMID 23071095]
- Nrip1 (located in nucleus) [PMID 19796622]